6-Demethoxycapillarisin
KEGG compound C17786

Properties:
  Formula: C15H10O6
  Exact mass: 286.0477
  Mol weight: 286.24

Cross-references:
  CAS: 61854-36-2
  PubChem: 96024105
  ChEBI: 81338
  KNApSAcK: C00038303
  NIKKAJI: J1.148.122A
